PatO, FAD-depended oxidoreductase (MITE MITE0000536; uniprot A0A075TR33, genpept AIG62142.1)

Organism: Penicillium expansum (Blue mold rot fungus)
Cofactors: FAD
Auxiliary enzymes: PatJ (Probable oxidoreductase)
FAD-depended oxidoreductase

Reaction 1: oxidation, reduction. aldehyde reduction and epoxidation
  O=Cc1cc(O)ccc1O => O=C1C(CO)=CC(O)C2OC12 (aldehyde reduction and epoxidation) [intermediate]
  reaction SMARTS: [#8]=[#6:2]-[#6:3]1:[#6:9](-[#8]):[#6:8]:[#6:7]:[#6:5](-[#8:6]):[#6:4]:1>>[#8]=[#6:9]1-[#6:8]2-[#6:7](-[#8]-2)-[#6:5](-[#8:6])-[#6:4]=[#6:3]-1-[#6:2]-[#8]
  evidence: Knock-out studies; doi:10.1111/1462-2920.14542

References: doi:10.1111/1462-2920.14542